RPL23AP63 (Homo sapiens): relations recorded in Comparative Toxicogenomics Database

RPL23AP63 is affected by chloropicrin [PMID 26352163].